Transport reactions in a member of a kefir microbial community (part 3 of 4)
Subsystem of Blasche2021 - Metabolic cooperation and spatiotemporal niche partitioning in a kefir microbial community (BioModels MODEL2204300001), a genome-scale metabolic model of a member of a kefir microbial community. It holds 531 reactions and 192 genes.

280. Isethionate transport via ABC system (periplasm)
   ATP [cytosol] + H2O [cytosol] + Isethionic acid [periplasm] => ADP [cytosol] + H+ [cytosol] + Isethionic acid [cytosol] + Phosphate [cytosol]
   Genes: G_PROKKA_00063 or G_PROKKA_01927 or G_PROKKA_01928 or (G_PROKKA_01927 and G_PROKKA_01928) or (G_PROKKA_01926 and G_PROKKA_01927 and G_PROKKA_01928)

281. Isethionate transport via ABC system
   ATP [cytosol] + H2O [cytosol] + Isethionate [extracellular space] => ADP [cytosol] + H+ [cytosol] + Phosphate [cytosol] + Isethionate [cytosol]

282. KDO(2)-lipid IV A transport via ABC system (periplasm)
   ATP [cytosol] + H2O [cytosol] + KDO(2)-lipid IV(A) [cytosol] => ADP [cytosol] + H+ [cytosol] + Phosphate [cytosol] + KDO(2)-lipid IV(A) [periplasm]
   Genes: G_PROKKA_01583

283. KDO(2)-lipid IV A transport via ABC system (periplasm to extracellular)
   ATP [cytosol] + H2O [cytosol] + KDO(2)-lipid IV(A) [periplasm] => ADP [cytosol] + H+ [cytosol] + Phosphate [cytosol] + KDO(2)-lipid IV(A) [extracellular space]
   Genes: G_PROKKA_00855 or (G_PROKKA_00855 and G_PROKKA_00856 and G_PROKKA_01423) or (G_PROKKA_00855 and G_PROKKA_00856 and G_PROKKA_01422 and G_PROKKA_01423)

284. Potassium ABC transporter, EC 3.6.3.12
   ATP [cytosol] + H2O [cytosol] + Potassium [extracellular space] => ADP [cytosol] + H+ [cytosol] + Potassium [cytosol] + Phosphate [cytosol]
   Genes: G_PROKKA_02073 and G_PROKKA_02074 and G_PROKKA_02075

285. Potassium reversible transport  via proton symport
   H+ [extracellular space] + Potassium [extracellular space] => H+ [cytosol] + Potassium [cytosol]
   Genes: G_PROKKA_01532 or (G_PROKKA_01532 and G_PROKKA_01533)

286. L-alanyl-L-glutamate transport via diffusion (extracellular to periplasm)
   L-alanine-L-glutamate [extracellular space] <=> L-alanine-L-glutamate [periplasm]
   Genes: G_PROKKA_00565

287. L-alanyl-L-glutamate transport in via proton symport (periplasm)
   L-alanine-L-glutamate [periplasm] + H+ [periplasm] => L-alanine-L-glutamate [cytosol] + H+ [cytosol]

288. Lactose transport via diffusion (extracellular to periplasm)
   Lactose [extracellular space] <=> Lactose [periplasm]
   Genes: G_PROKKA_00565

289. Lactose transport via proton symport (periplasm)
   H+ [periplasm] + Lactose [periplasm] <=> H+ [cytosol] + Lactose [cytosol]

290. Lactose transport via proton aniport (periplasm)
   Lactose [cytosol] + H+ [periplasm] => H+ [cytosol] + Lactose [periplasm]
   Genes: G_PROKKA_01153

291. L-leucine transport via ABC system
   ATP [cytosol] + H2O [cytosol] + L-Leucine [extracellular space] => ADP [cytosol] + H+ [cytosol] + L-Leucine [cytosol] + Phosphate [cytosol]
   Genes: G_PROKKA_00851 or G_PROKKA_01570

292. L leucine reversible transport via proton symport
   H+ [extracellular space] + L-Leucine [extracellular space] <=> H+ [cytosol] + L-Leucine [cytosol]
   Genes: G_PROKKA_00128

293. L-leucine transport via diffusion (extracellular to periplasm)
   L-Leucine [extracellular space] <=> L-Leucine [periplasm]
   Genes: G_PROKKA_00565 or G_PROKKA_01463

294. L-leucine transport via ABC system (periplasm)
   ATP [cytosol] + H2O [cytosol] + L-Leucine [periplasm] => ADP [cytosol] + H+ [cytosol] + L-Leucine [cytosol] + Phosphate [cytosol]
   Genes: G_PROKKA_00530 or G_PROKKA_01570

295. Lipid A transport via ABC system (periplasm)
   ATP [cytosol] + H2O [cytosol] + KDO(2)-lipid (A) [cytosol] => ADP [cytosol] + H+ [cytosol] + Phosphate [cytosol] + KDO(2)-lipid (A) [periplasm]
   Genes: G_PROKKA_01583

296. Lipid A transport via ABC system (periplasm to extracellular)
   ATP [cytosol] + H2O [cytosol] + KDO(2)-lipid (A) [periplasm] => ADP [cytosol] + H+ [cytosol] + Phosphate [cytosol] + KDO(2)-lipid (A) [extracellular space]
   Genes: G_PROKKA_00855 or (G_PROKKA_00855 and G_PROKKA_00856 and G_PROKKA_01423) or (G_PROKKA_00855 and G_PROKKA_00856 and G_PROKKA_01422 and G_PROKKA_01423)

297. L lactate reversible transport via proton symport
   H+ [extracellular space] + L-Lactate [extracellular space] <=> H+ [cytosol] + L-Lactate [cytosol]
   Genes: G_PROKKA_00756

298. L-lactate reversible transport via proton symport (periplasm)
   H+ [periplasm] + L-Lactate [periplasm] <=> H+ [cytosol] + L-Lactate [cytosol]
   Genes: G_PROKKA_00756

299. L-lactate transport via diffusion (extracellular to periplasm)
   L-Lactate [extracellular space] <=> L-Lactate [periplasm]
   Genes: G_PROKKA_00565

300. L-malate transport out via proton antiport (periplasm)
   L-Malate [cytosol] + H+ [periplasm] => H+ [cytosol] + L-Malate [periplasm]

301. Malate transport via diffusion (extracellular to periplasm)
   L-Malate [extracellular space] <=> L-Malate [periplasm]
   Genes: G_PROKKA_00565

302. Maltopentaose transport via ABC system
   ATP [cytosol] + H2O [cytosol] + Maltopentaose [extracellular space] => ADP [cytosol] + H+ [cytosol] + Maltopentaose [cytosol] + Phosphate [cytosol]
   Genes: G_PROKKA_00063

303. Maltotetraose transport via ABC system, EC 3.6.3
   ATP [cytosol] + H2O [cytosol] + Maltotetraose [extracellular space] => ADP [cytosol] + H+ [cytosol] + Maltotetraose [cytosol] + Phosphate [cytosol]
   Genes: G_PROKKA_00063

304. Melibiose transport via ABC system (import)
   ATP [cytosol] + H2O [cytosol] + Melibiose [extracellular space] => ADP [cytosol] + H+ [cytosol] + Melibiose [cytosol] + Phosphate [cytosol]

305. Melibiose transport in via antiport (periplasm)
   Melibiose [cytosol] + H+ [periplasm] => H+ [cytosol] + Melibiose [periplasm]
   Genes: G_PROKKA_01153

306. Melibiose transport via diffusion (extracellular to periplasm)
   Melibiose [extracellular space] <=> Melibiose [periplasm]
   Genes: G_PROKKA_00565

307. Methanol transport via diffusion (extracellular to periplasm)
   Methanol [extracellular space] <=> Methanol [periplasm]
   Genes: G_PROKKA_00565 or G_PROKKA_01463

308. Methanol reversible transport via diffusion (periplasm)
   Methanol [periplasm] <=> Methanol [cytosol]
   Genes: unknown gene

309. L-methionine transport via ABC system
   ATP [cytosol] + H2O [cytosol] + L-Methionine [extracellular space] => ADP [cytosol] + H+ [cytosol] + L-Methionine [cytosol] + Phosphate [cytosol]
   Genes: G_PROKKA_01349 or (G_PROKKA_01846 and G_PROKKA_01935) or (G_PROKKA_01845 and G_PROKKA_01935 and G_PROKKA_01936)

310. L methionine R oxide transport via ABC system
   ATP [cytosol] + H2O [cytosol] + L methionine R oxide [extracellular space] => ADP [cytosol] + H+ [cytosol] + Phosphate [cytosol] + L methionine R oxide [cytosol]
   Genes: G_PROKKA_01349 or (G_PROKKA_01846 and G_PROKKA_01935)

311. L-methionine transport via diffusion (extracellular to periplasm)
   L-Methionine [extracellular space] <=> L-Methionine [periplasm]
   Genes: G_PROKKA_00565

312. L-methionine transport via ABC system (periplasm)
   ATP [cytosol] + H2O [cytosol] + L-Methionine [periplasm] => ADP [cytosol] + H+ [cytosol] + L-Methionine [cytosol] + Phosphate [cytosol]
   Genes: (G_PROKKA_01935 and G_PROKKA_01936) or (G_PROKKA_01845 and G_PROKKA_01935 and G_PROKKA_01936)

313. Magnesium (Mg+2) transport via diffusion (extracellular to periplasm)
   Magnesium [extracellular space] <=> Magnesium [periplasm]
   Genes: G_PROKKA_00565 or G_PROKKA_01463

314. Magnesium (Mg+2) ABC transporter (ubtake, periplasm), EC 3.6.3.2
   ATP [cytosol] + H2O [cytosol] + Magnesium [periplasm] => ADP [cytosol] + H+ [cytosol] + Magnesium [cytosol] + Phosphate [cytosol]
   Genes: G_PROKKA_00389

315. Magnesium transport in/out via permease (no H+)
   Magnesium [extracellular space] => Magnesium [cytosol]
   Genes: G_PROKKA_00056

316. Manganese transport via ABC system, EC 3.6.3.35
   ATP [cytosol] + H2O [cytosol] + Mn2+ [extracellular space] => ADP [cytosol] + H+ [cytosol] + Mn2+ [cytosol] + Phosphate [cytosol]
   Genes: G_PROKKA_00074 or G_PROKKA_00259

317. Manganese (Mn+2) transport out via proton antiport (periplasm)
   Mn2+ [cytosol] + H+ [periplasm] => H+ [cytosol] + Mn2+ [periplasm]
   Genes: G_PROKKA_02135

318. Manganese (Mn+2) transport via diffusion (extracellular to periplasm)
   Mn2+ [extracellular space] <=> Mn2+ [periplasm]
   Genes: G_PROKKA_00565 or G_PROKKA_01463

319. Molybdate transport via ABC system, EC 3.6.3.29
   ATP [cytosol] + H2O [cytosol] + Molybdate [extracellular space] => ADP [cytosol] + H+ [cytosol] + Molybdate [cytosol] + Phosphate [cytosol]
   Genes: G_PROKKA_00306

320. Molybdate transport via diffusion (extracellular to periplasm)
   Molybdate [extracellular space] <=> Molybdate [periplasm]
   Genes: G_PROKKA_00565 or G_PROKKA_01463

321. Molybdate transport via ABC system (periplasm), EC 3.6.3.29
   ATP [cytosol] + H2O [cytosol] + Molybdate [periplasm] => ADP [cytosol] + H+ [cytosol] + Molybdate [cytosol] + Phosphate [cytosol]
   Genes: (G_PROKKA_00247 and G_PROKKA_00249) or (G_PROKKA_00247 and G_PROKKA_00249 and G_PROKKA_00250) or (G_PROKKA_00247 and G_PROKKA_00249 and G_PROKKA_01690) or (G_PROKKA_00247 and G_PROKKA_00248 and G_PROKKA_00249 and G_PROKKA_00250)

322. Murein polymerizing transglycosylase
   2 Undecaprenyl-diphospho-N-acetylmuramoyl-(N-acetylglucosamine)-L-ala-D-glu-meso-2,6-diaminopimeloyl-D-ala-D-ala [cytosol] => 2 H+ [cytosol] + 2 Undecaprenyl diphosphate [cytosol] + Two linked disacharide pentapeptide murein units (uncrosslinked, middle of chain) [periplasm]
   Genes: G_PROKKA_00641 or G_PROKKA_00688 or G_PROKKA_01264 or (G_PROKKA_00641 and G_PROKKA_00688) or (G_PROKKA_00641 and G_PROKKA_01264)

323. Murein polymerizing transglycosylase 2 (three linked units)
   Undecaprenyl-diphospho-N-acetylmuramoyl-(N-acetylglucosamine)-L-ala-D-glu-meso-2,6-diaminopimeloyl-D-ala-D-ala [cytosol] + Two linked disacharide pentapeptide murein units (uncrosslinked, middle of chain) [periplasm] => H+ [cytosol] + Undecaprenyl diphosphate [cytosol] + Three linked disacharide pentapeptide murein units (uncrosslinked, middle of chain) [periplasm]
   Genes: G_PROKKA_00572 or G_PROKKA_00641 or G_PROKKA_00688 or G_PROKKA_01264 or (G_PROKKA_00641 and G_PROKKA_00688) or (G_PROKKA_00641 and G_PROKKA_01264)

324. Methanesulfonate transport via diffusion (extracellular to periplasm)
   Methanesulfonate [extracellular space] <=> Methanesulfonate [periplasm]
   Genes: G_PROKKA_00565 or G_PROKKA_01463

325. Methanesulfonate transport via ABC system (periplasm)
   ATP [cytosol] + H2O [cytosol] + Methanesulfonate [periplasm] => ADP [cytosol] + H+ [cytosol] + Methanesulfonate [cytosol] + Phosphate [cytosol]
   Genes: G_PROKKA_01927 or G_PROKKA_01928 or (G_PROKKA_01927 and G_PROKKA_01928) or (G_PROKKA_01926 and G_PROKKA_01927 and G_PROKKA_01928)

326. Nitrious oxide transport via diffusion (extracellular to periplasm)
   Nitrous oxide [extracellular space] <=> Nitrous oxide [periplasm]
   Genes: G_PROKKA_00565

327. Nitrious oxide transport (diffusion)
   Nitrous oxide [periplasm] <=> Nitrous oxide [cytosol]
   Genes: unknown gene

328. Sodium transport out via ABC system, EC 3.6.3.15, 3.6.3.7
   ATP [cytosol] + H2O [cytosol] + Sodium [cytosol] => ADP [cytosol] + H+ [cytosol] + Phosphate [cytosol] + Sodium [extracellular space]
   Genes: G_PROKKA_01285

329. Nicotinic acid transport via diffusion (extracellular to periplasm)
   Nicotinate [extracellular space] <=> Nicotinate [periplasm]
   Genes: G_PROKKA_00565

330. Nicotinic acid uptake (periplasm)
   Nicotinate [periplasm] => Nicotinate [cytosol]

331. NADH dehydrogenase (ubiquinone-8 & 3 protons), EC 1.6.5.3
   4 H+ [cytosol] + NADH [cytosol] + Ubiquinone-8 [cytosol] => NAD+ [cytosol] + Ubiquinol-8 [cytosol] + 3 H+ [extracellular space]
   Genes: G_PROKKA_02008 and G_PROKKA_02009 and G_PROKKA_02010 and G_PROKKA_02011 and G_PROKKA_02012 and G_PROKKA_02013 and G_PROKKA_02014 and G_PROKKA_02015 and G_PROKKA_02016 and G_PROKKA_02017 and G_PROKKA_02018 and G_PROKKA_02019 and G_PROKKA_02020

332. NADH dehydrogenase (ubiquinone-8 & 3 protons) (periplasm), EC 1.6.5.3
   4 H+ [cytosol] + NADH [cytosol] + Ubiquinone-8 [cytosol] => NAD+ [cytosol] + Ubiquinol-8 [cytosol] + 3 H+ [periplasm]
   Genes: (G_PROKKA_02008 and G_PROKKA_02009 and G_PROKKA_02010 and G_PROKKA_02011 and G_PROKKA_02012 and G_PROKKA_02013 and G_PROKKA_02014 and G_PROKKA_02015 and G_PROKKA_02016 and G_PROKKA_02017 and G_PROKKA_02018 and G_PROKKA_02019) or (G_PROKKA_02008 and G_PROKKA_02009 and G_PROKKA_02010 and G_PROKKA_02011 and G_PROKKA_02013 and G_PROKKA_02014 and G_PROKKA_02015 and G_PROKKA_02016 and G_PROKKA_02017 and G_PROKKA_02018 and G_PROKKA_02019 and G_PROKKA_02020) or (G_PROKKA_02008 and G_PROKKA_02009 and G_PROKKA_02010 and G_PROKKA_02011 and G_PROKKA_02012 and G_PROKKA_02013 and G_PROKKA_02014 and G_PROKKA_02015 and G_PROKKA_02016 and G_PROKKA_02017 and G_PROKKA_02018 and G_PROKKA_02019 and G_PROKKA_02020)

333. NADH dehydrogenase (ubiquinone-8 & 3.5 protons), EC 1.6.5.3
   4.5 H+ [cytosol] + NADH [cytosol] + Ubiquinone-8 [cytosol] => NAD+ [cytosol] + Ubiquinol-8 [cytosol] + 3.5 H+ [extracellular space]
   Genes: G_PROKKA_02008 and G_PROKKA_02009 and G_PROKKA_02010 and G_PROKKA_02011 and G_PROKKA_02012 and G_PROKKA_02013 and G_PROKKA_02014 and G_PROKKA_02015 and G_PROKKA_02016 and G_PROKKA_02017 and G_PROKKA_02018 and G_PROKKA_02019 and G_PROKKA_02020

334. Sodium proton antiporter  HNA is 11
   Sodium [cytosol] + H+ [extracellular space] => H+ [cytosol] + Sodium [extracellular space]
   Genes: G_PROKKA_01962

335. Sodium proton antiporter (H:NA is 2)
   Sodium [cytosol] + 2 H+ [extracellular space] => 2 H+ [cytosol] + Sodium [extracellular space]
   Genes: G_PROKKA_00536

336. Sodium proton antiporter (H:NA is 2) (periplasm)
   Sodium [cytosol] + 2 H+ [periplasm] => 2 H+ [cytosol] + Sodium [periplasm]
   Genes: G_PROKKA_00536

337. Sodium transport out via proton antiport (cytoplasm to periplasm)
   Sodium [cytosol] + H+ [periplasm] => H+ [cytosol] + Sodium [periplasm]
   Genes: G_PROKKA_02083

338. Sodium transport via diffusion (extracellular to periplasm)
   Sodium [extracellular space] <=> Sodium [periplasm]
   Genes: G_PROKKA_00565 or G_PROKKA_01463

339. Ammonia reversible transport
   Ammonium [extracellular space] <=> Ammonium [cytosol]
   Genes: G_PROKKA_00810 or unknown gene

340. Ammonia transport via diffusion (extracellular to periplasm)
   Ammonium [extracellular space] <=> Ammonium [periplasm]
   Genes: G_PROKKA_00565 or G_PROKKA_01463 or unknown gene

341. Ammonia reversible transport (periplasm)
   Ammonium [periplasm] <=> Ammonium [cytosol]
   Genes: G_PROKKA_01452 or unknown gene

342. Nickel transport via ABC system, EC 3.6.3.24
   ATP [cytosol] + H2O [cytosol] + Nickel [extracellular space] => ADP [cytosol] + H+ [cytosol] + Nickel [cytosol] + Phosphate [cytosol]
   Genes: G_PROKKA_01847

343. NMN transport via diffusion (extracellular to periplasm)
   NMN [extracellular space] <=> NMN [periplasm]
   Genes: G_PROKKA_00565

344. NMN permease (periplasm)
   NMN [periplasm] => NMN [cytosol]
   Genes: G_PROKKA_01305

345. Nitrate transport via diffusion (extracellular to periplasm)
   Nitrate [extracellular space] <=> Nitrate [periplasm]
   Genes: G_PROKKA_00565 or G_PROKKA_01463

346. Nitrate transport via ABC system (periplasm), EC 3.6.3.26
   ATP [cytosol] + H2O [cytosol] + Nitrate [periplasm] => ADP [cytosol] + H+ [cytosol] + Nitrate [cytosol] + Phosphate [cytosol]
   Genes: G_PROKKA_00851

347. Nitrate reductase
   2 H+ [cytosol] + Nitrate [cytosol] + Menaquinol 7 [cytosol] => H2O [cytosol] + Nitrite [cytosol] + 2 H+ [extracellular space] + Menaquinone 7 [cytosol]
   Genes: G_PROKKA_02186

348. Succinate dehydrogenase
   FADH2 [cytosol] + 2 H+ [extracellular space] + Menaquinone 7 [cytosol] => FAD [cytosol] + 2 H+ [cytosol] + Menaquinol 7 [cytosol]

349. Nitrite transport, extracellular
   Nitrite [cytosol] => Nitrite [extracellular space]
   Genes: G_PROKKA_00387

350. Nitrite transport via diffusion (extracellular to periplasm)
   Nitrite [extracellular space] <=> Nitrite [periplasm]
   Genes: G_PROKKA_00565 or G_PROKKA_01463

351. Nitrate reductase (Menaquinol-8) (periplasm), EC 1.7.99.4
   Menaquinol 8 [cytosol] + Nitrate [periplasm] => Menaquinone 8 [cytosol] + H2O [periplasm] + Nitrite [periplasm]

352. NADH dehydrogenase (menaquinone-8 & 3 protons) (periplasm), EC 1.6.5.3
   4 H+ [cytosol] + Menaquinone 8 [cytosol] + NADH [cytosol] => Menaquinol 8 [cytosol] + NAD+ [cytosol] + 3 H+ [periplasm]
   Genes: (G_PROKKA_02008 and G_PROKKA_02009 and G_PROKKA_02010 and G_PROKKA_02011 and G_PROKKA_02012 and G_PROKKA_02013 and G_PROKKA_02014 and G_PROKKA_02015 and G_PROKKA_02016 and G_PROKKA_02017 and G_PROKKA_02018 and G_PROKKA_02019) or (G_PROKKA_02008 and G_PROKKA_02009 and G_PROKKA_02010 and G_PROKKA_02011 and G_PROKKA_02012 and G_PROKKA_02013 and G_PROKKA_02014 and G_PROKKA_02015 and G_PROKKA_02016 and G_PROKKA_02017 and G_PROKKA_02018 and G_PROKKA_02019 and G_PROKKA_02020)

353. CYTBD2
   2 H+ [cytosol] + Menaquinol 8 [cytosol] + 0.5 O2 [cytosol] => H2O [cytosol] + Menaquinone 8 [cytosol] + 2 H+ [extracellular space]
   Genes: G_PROKKA_00063

354. NADH dehydrogenase (menaquinone-8 & 2 protons), EC 1.6.5.3
   3 H+ [cytosol] + Menaquinone 8 [cytosol] + NADH [cytosol] => Menaquinol 8 [cytosol] + NAD+ [cytosol] + 2 H+ [extracellular space]
   Genes: G_PROKKA_02008 and G_PROKKA_02009 and G_PROKKA_02010 and G_PROKKA_02011 and G_PROKKA_02012 and G_PROKKA_02013 and G_PROKKA_02014 and G_PROKKA_02015 and G_PROKKA_02016 and G_PROKKA_02017 and G_PROKKA_02018 and G_PROKKA_02019 and G_PROKKA_02020

355. Cytochrome oxidase bd (menaquinol-8: 2 protons) (periplasm)
   2 H+ [cytosol] + Menaquinol 8 [cytosol] + 0.5 O2 [cytosol] => H2O [cytosol] + Menaquinone 8 [cytosol] + 2 H+ [periplasm]
   Genes: G_PROKKA_00063 or (G_PROKKA_00812 and G_PROKKA_00813)

356. Tetrathionate Dehydrogenase menaquinone 8  periplasm
   Menaquinol 8 [cytosol] + Tetrathionate [periplasm] => Menaquinone 8 [cytosol] + 2 H+ [periplasm] + 2 Thiosulfate [periplasm]

357. Thiosulfate transport via ABC system (periplasm), EC 3.6.3.25
   ATP [cytosol] + H2O [cytosol] + Thiosulfate [periplasm] => ADP [cytosol] + H+ [cytosol] + Phosphate [cytosol] + Thiosulfate [cytosol]
   Genes: (G_PROKKA_00247 and G_PROKKA_00249) or (G_PROKKA_00247 and G_PROKKA_00249 and G_PROKKA_00250) or (G_PROKKA_00247 and G_PROKKA_00249 and G_PROKKA_01690) or (G_PROKKA_00247 and G_PROKKA_00248 and G_PROKKA_00249 and G_PROKKA_00250)

358. Thiosulfate transport via diffusion (extracellular to periplasm)
   Thiosulfate [extracellular space] <=> Thiosulfate [periplasm]
   Genes: G_PROKKA_00565 or G_PROKKA_01463

359. Nitric oxide transport via diffusion (extracellular to periplasm)
   Nitric oxide [extracellular space] <=> Nitric oxide [periplasm]
   Genes: G_PROKKA_00565

360. NO transport (diffusion)
   Nitric oxide [periplasm] <=> Nitric oxide [cytosol]
   Genes: unknown gene

361. O2 transport  diffusion
   O2 [extracellular space] <=> O2 [cytosol]
   Genes: unknown gene

362. Oxygen transport via diffusion (extracellular to periplasm)
   O2 [extracellular space] <=> O2 [periplasm]
   Genes: G_PROKKA_00565

363. O2 transport via diffusion (periplasm)
   O2 [periplasm] <=> O2 [cytosol]
   Genes: unknown gene

364. Octanoate transport via diffusion (extracellular to periplasm)
   Octanoate (n-C8:0) [extracellular space] <=> Octanoate (n-C8:0) [periplasm]
   Genes: G_PROKKA_00565

365. Fatty-acid-CoA ligase (octanoate transport via vectoral Co-A coupling)
   ATP [cytosol] + CoA [cytosol] + H+ [periplasm] + Octanoate (n-C8:0) [periplasm] => AMP [cytosol] + H+ [cytosol] + Octanoyl-CoA (n-C8:0CoA) [cytosol] + Diphosphate [cytosol]
   Genes: G_PROKKA_00229 or G_PROKKA_01183 or G_PROKKA_01687 or G_PROKKA_01703 or G_PROKKA_01920

366. Oxalate:Formate antiporter (extracellular to periplasm)
   Oxalate [extracellular space] <=> Oxalate [periplasm]
   Genes: G_PROKKA_01463

367. Phosphatidate transport via ABC system (n-C12:0, periplasm)
   ATP [cytosol] + H2O [cytosol] + 1,2-didodecanoyl-sn-glycerol 3-phosphate [cytosol] => ADP [cytosol] + H+ [cytosol] + Phosphate [cytosol] + 1,2-didodecanoyl-sn-glycerol 3-phosphate [periplasm]
   Genes: G_PROKKA_01583

368. Phosphatidate transport via ABC system (n-C14:0, periplasm)
   ATP [cytosol] + H2O [cytosol] + 1,2-ditetradecanoyl-sn-glycerol 3-phosphate [cytosol] => ADP [cytosol] + H+ [cytosol] + Phosphate [cytosol] + 1,2-ditetradecanoyl-sn-glycerol 3-phosphate [periplasm]
   Genes: G_PROKKA_01583

369. Phosphatidate transport via ABC system (n-C14:1, periplasm)
   ATP [cytosol] + H2O [cytosol] + 1,2-ditetradec-7-enoyl-sn-glycerol 3-phosphate [cytosol] => ADP [cytosol] + H+ [cytosol] + Phosphate [cytosol] + 1,2-ditetradec-7-enoyl-sn-glycerol 3-phosphate [periplasm]
   Genes: G_PROKKA_01583

370. Phosphatidate transport via ABC system (n-C16:0, periplasm)
   ATP [cytosol] + H2O [cytosol] + 1,2-dihexadecanoyl-sn-glycerol 3-phosphate [cytosol] => ADP [cytosol] + H+ [cytosol] + Phosphate [cytosol] + 1,2-dihexadecanoyl-sn-glycerol 3-phosphate [periplasm]
   Genes: G_PROKKA_01583

371. Phosphatidate transport via ABC system (n-C16:1, periplasm)
   ATP [cytosol] + H2O [cytosol] + 1,2-dihexadec-9-enoyl-sn-glycerol 3-phosphate [cytosol] => ADP [cytosol] + H+ [cytosol] + Phosphate [cytosol] + 1,2-dihexadec-9-enoyl-sn-glycerol 3-phosphate [periplasm]
   Genes: G_PROKKA_01583

372. Phosphatidate transport via ABC system (n-C18:0, periplasm)
   ATP [cytosol] + H2O [cytosol] + 1,2-dioctadecanoyl-sn-glycerol 3-phosphate [cytosol] => ADP [cytosol] + H+ [cytosol] + Phosphate [cytosol] + 1,2-dioctadecanoyl-sn-glycerol 3-phosphate [periplasm]
   Genes: G_PROKKA_01583

373. Phosphatidate transport via ABC system (n-C18:1, periplasm)
   ATP [cytosol] + H2O [cytosol] + 1,2-dioctadec-11-enoyl-sn-glycerol 3-phosphate [cytosol] => ADP [cytosol] + H+ [cytosol] + Phosphate [cytosol] + 1,2-dioctadec-11-enoyl-sn-glycerol 3-phosphate [periplasm]
   Genes: G_PROKKA_01583

374. Phenethylacetaldehyde transport via diffusion (extracellular to periplasm)
   Phenylacetaldehyde [extracellular space] <=> Phenylacetaldehyde [periplasm]
   Genes: G_PROKKA_00565

375. Phenylacetaldehyde reversible transport via proton symport (periplasm)
   H+ [periplasm] + Phenylacetaldehyde [periplasm] <=> H+ [cytosol] + Phenylacetaldehyde [cytosol]

376. Phenylacetic acid transport via outer membrane porin
   Phenylacetic acid [extracellular space] <=> Phenylacetic acid [periplasm]
   Genes: G_PROKKA_00565

377. Phenylacetic acid transport via sodium symport MSF
   Sodium [periplasm] + Phenylacetic acid [periplasm] <=> Sodium [cytosol] + Phenylacetic acid [cytosol]
   Genes: G_PROKKA_01344

378. PACt2r
   H+ [extracellular space] + Phenylacetic acid [extracellular space] <=> H+ [cytosol] + Phenylacetic acid [cytosol]

379. Phosphatidylethanolamine transport via ABC system (n-C12:0, periplasm)
   ATP [cytosol] + H2O [cytosol] + Phosphatidylethanolamine (didodecanoyl, n-C12:0) [cytosol] => ADP [cytosol] + H+ [cytosol] + Phosphate [cytosol] + Phosphatidylethanolamine (didodecanoyl, n-C12:0) [periplasm]
   Genes: G_PROKKA_00189 or G_PROKKA_01583

380. Phosphatidylethanolamine transport via ABC system (n-C14:0, periplasm)
   ATP [cytosol] + H2O [cytosol] + Phosphatidylethanolamine (ditetradecanoyl, n-C14:0) [cytosol] => ADP [cytosol] + H+ [cytosol] + Phosphate [cytosol] + Phosphatidylethanolamine (ditetradecanoyl, n-C14:0) [periplasm]
   Genes: G_PROKKA_01583

381. Phosphatidylethanolamine transport via ABC system (n-C14:1, periplasm)
   ATP [cytosol] + H2O [cytosol] + Phosphatidylethanolamine (ditetradec-7-enoyl, n-C14:1) [cytosol] => ADP [cytosol] + H+ [cytosol] + Phosphate [cytosol] + Phosphatidylethanolamine (ditetradec-7-enoyl, n-C14:1) [periplasm]
   Genes: G_PROKKA_01583

382. Phosphatidylethanolamine transport via ABC system (n-C16:0, periplasm)
   ATP [cytosol] + H2O [cytosol] + Phosphatidylethanolamine (dihexadecanoyl, n-C16:0) [cytosol] => ADP [cytosol] + H+ [cytosol] + Phosphate [cytosol] + Phosphatidylethanolamine (dihexadecanoyl, n-C16:0) [periplasm]
   Genes: G_PROKKA_00189 or G_PROKKA_01583

383. Phosphatidylethanolamine transport via ABC system (n-C16:1, periplasm)
   ATP [cytosol] + H2O [cytosol] + Phosphatidylethanolamine (dihexadec-9enoyl, n-C16:1) [cytosol] => ADP [cytosol] + H+ [cytosol] + Phosphate [cytosol] + Phosphatidylethanolamine (dihexadec-9enoyl, n-C16:1) [periplasm]
   Genes: G_PROKKA_00189 or G_PROKKA_01583

384. Phosphatidylethanolamine transport via ABC system (n-C18:0, periplasm)
   ATP [cytosol] + H2O [cytosol] + Phosphatidylethanolamine (dioctadecanoyl, n-C18:0) [cytosol] => ADP [cytosol] + H+ [cytosol] + Phosphate [cytosol] + Phosphatidylethanolamine (dioctadecanoyl, n-C18:0) [periplasm]
   Genes: G_PROKKA_00189 or G_PROKKA_01583

385. Phosphatidylethanolamine transport via ABC system (n-C18:1, periplasm)
   ATP [cytosol] + H2O [cytosol] + Phosphatidylethanolamine (dioctadec-11-enoyl, n-C18:1) [cytosol] => ADP [cytosol] + H+ [cytosol] + Phosphate [cytosol] + Phosphatidylethanolamine (dioctadec-11-enoyl, n-C18:1) [periplasm]
   Genes: G_PROKKA_00189 or G_PROKKA_01583

386. Phosphatidylglycerol transport via ABC system (n-C12:0, periplasm)
   ATP [cytosol] + H2O [cytosol] + Phosphatidylglycerol (didodecanoyl, n-C12:0) [cytosol] => ADP [cytosol] + H+ [cytosol] + Phosphate [cytosol] + Phosphatidylglycerol (didodecanoyl, n-C12:0) [periplasm]
   Genes: G_PROKKA_01583

387. Phosphatidylglycerol transport via ABC system (n-C14:0, periplasm)
   ATP [cytosol] + H2O [cytosol] + Phosphatidylglycerol (ditetradecanoyl, n-C14:0) [cytosol] => ADP [cytosol] + H+ [cytosol] + Phosphate [cytosol] + Phosphatidylglycerol (ditetradecanoyl, n-C14:0) [periplasm]
   Genes: G_PROKKA_01583

388. Phosphatidylglycerol transport via ABC system (n-C14:1, periplasm)
   ATP [cytosol] + H2O [cytosol] + Phosphatidylglycerol (ditetradec-7-enoyl, n-C14:1) [cytosol] => ADP [cytosol] + H+ [cytosol] + Phosphate [cytosol] + Phosphatidylglycerol (ditetradec-7-enoyl, n-C14:1) [periplasm]
   Genes: G_PROKKA_01583

389. Phosphatidylglycerol transport via ABC system (n-C16:0, periplasm)
   ATP [cytosol] + H2O [cytosol] + Phosphatidylglycerol (dihexadecanoyl, n-C16:0) [cytosol] => ADP [cytosol] + H+ [cytosol] + Phosphate [cytosol] + Phosphatidylglycerol (dihexadecanoyl, n-C16:0) [periplasm]
   Genes: G_PROKKA_01583

390. Phosphatidylglycerol transport via ABC system (n-C16:1, periplasm)
   ATP [cytosol] + H2O [cytosol] + Phosphatidylglycerol (dihexadec-9-enoyl, n-C16:1) [cytosol] => ADP [cytosol] + H+ [cytosol] + Phosphate [cytosol] + Phosphatidylglycerol (dihexadec-9-enoyl, n-C16:1) [periplasm]
   Genes: G_PROKKA_01583

391. Phosphatidylglycerol transport via ABC system (n-C18:0, periplasm)
   ATP [cytosol] + H2O [cytosol] + Phosphatidylglycerol (dioctadecanoyl, n-C18:0) [cytosol] => ADP [cytosol] + H+ [cytosol] + Phosphate [cytosol] + Phosphatidylglycerol (dioctadecanoyl, n-C18:0) [periplasm]
   Genes: G_PROKKA_01583

392. Phosphatidylglycerol transport via ABC system (n-C18:1, periplasm)
   ATP [cytosol] + H2O [cytosol] + Phosphatidylglycerol (dioctadec-11-enoyl, n-C18:1) [cytosol] => ADP [cytosol] + H+ [cytosol] + Phosphate [cytosol] + Phosphatidylglycerol (dioctadec-11-enoyl, n-C18:1) [periplasm]
   Genes: G_PROKKA_01583

393. Phosphatidylglycerophosphate transport via ABC system (n-C12:0, periplasm)
   ATP [cytosol] + H2O [cytosol] + Phosphatidylglycerophosphate (didodecanoyl, n-C12:0) [cytosol] => ADP [cytosol] + H+ [cytosol] + Phosphate [cytosol] + Phosphatidylglycerophosphate (didodecanoyl, n-C12:0) [periplasm]
   Genes: G_PROKKA_00189 or G_PROKKA_01583

394. Phosphatidylglycerophosphate transport via ABC system (n-C14:0, periplasm)
   ATP [cytosol] + H2O [cytosol] + Phosphatidylglycerophosphate (ditetradecanoyl, n-C14:0) [cytosol] => ADP [cytosol] + H+ [cytosol] + Phosphate [cytosol] + Phosphatidylglycerophosphate (ditetradecanoyl, n-C14:0) [periplasm]
   Genes: G_PROKKA_01583